Organism: Homo sapiens
Source: OmniPath curated transcription factor targets

Targets, with the resources that list them (24):
- CDKN2A (cyclin dependent kinase inhibitor 2A): CollecTRI, DoRothEA, ExTRI, NTNU.Curated, TRRUST; PMID 16314512, 22461910
- SFTPB (surfactant protein B): CollecTRI, DoRothEA, ExTRI, NTNU.Curated, TRRUST; PMID 10867648, 11004479, 11053014, 12161428, 20418387, 9252399
- CDC25A (cell division cycle 25A): ARACNe-GTEx, CollecTRI, DoRothEA, ExTRI, NTNU.Curated, TFe, TRRUST; PMID 23240008
- VEGFA (vascular endothelial growth factor A): CollecTRI, DoRothEA, ExTRI, NTNU.Curated, TFe, TRRUST; PMID 18974115, 19813088, 21860419
- CYP7A1 (cytochrome P450 family 7 subfamily A member 1): CollecTRI, DoRothEA, DoRothEA-A, ExTRI, HOCOMOCO, NTNU.Curated, ORegAnno, PAZAR; PMID 15933209, 9013589, 9799805
- CDH1 (cadherin 1): CollecTRI, DoRothEA, ExTRI, GEREDB, NTNU.Curated, TRRUST; PMID 16116478, 21311221
- CDC25B (cell division cycle 25B): CollecTRI, DoRothEA, ReMap, TFe, TRRUST; PMID 19276163
- APOE (apolipoprotein E): CollecTRI, DoRothEA, ExTRI, NTNU.Curated, TRRUST; PMID 11229886
- KRT15 (keratin 15): CollecTRI, DoRothEA, ExTRI, NTNU.Curated, TRRUST; PMID 22761689
- PROC (protein C, inactivator of coagulation factors Va and VIIIa): CollecTRI, DoRothEA, ExTRI, NTNU.Curated, ORegAnno, PAZAR; PMID 7592627, 8945631, 15933209
- AR (androgen receptor): CollecTRI, DoRothEA, TRRUST; PMID 24583551
- FGB (fibrinogen beta chain): CollecTRI, DoRothEA, TRRUST; PMID 15737987
- BTG2 (BTG anti-proliferation factor 2): CollecTRI, DoRothEA, TRRUST; PMID 19615363
- MBP (myelin basic protein): DoRothEA, PAZAR, ReMap; PMID 1690988, 1696259, 1698607
- G6PC1 (glucose-6-phosphatase catalytic subunit 1): DoRothEA, ORegAnno, PAZAR; PMID 15933209
- CYP3A4 (cytochrome P450 family 3 subfamily A member 4): CollecTRI, DoRothEA, ExTRI, NTNU.Curated, TRRUST; PMID 12695546, 15100175
- BRIP1 (BRCA1 interacting DNA helicase 1): ARACNe-GTEx, CollecTRI, DoRothEA, ReMap, TRRUST; PMID 23108394
- ESR1 (estrogen receptor 1): CollecTRI, DoRothEA, DoRothEA-A, ExTRI, GEREDB, IntAct, NTNU.Curated, PAZAR, ReMap, TFe; PMID 16809346, 17875680
- MYC (MYC proto-oncogene, bHLH transcription factor): CollecTRI, DoRothEA, DoRothEA-A, FANTOM4, GEREDB, IntAct, PAZAR, TFe, TRRUST; PMID 16965535, 18408007, 23804320
- SLC2A2 (solute carrier family 2 member 2): CollecTRI, DoRothEA, ExTRI, GEREDB, NTNU.Curated, ORegAnno, PAZAR; PMID 10748140, 11915024, 15933209
- CDC6 (cell division cycle 6): ARACNe-GTEx, CollecTRI, DoRothEA, ExTRI, NTNU.Curated, TRRUST; PMID 24583551
- PDGFA (platelet derived growth factor subunit A): DoRothEA, ORegAnno; PMID 25869208
- CCNB1 (cyclin B1): ARACNe-GTEx, CollecTRI, DoRothEA, ExTRI, NTNU.Curated, TFe, TRRUST; PMID 11572993, 11682060, 15671063, 19097132, 19276163, 23812424
- VEGFB (vascular endothelial growth factor B): CollecTRI, DoRothEA, TRRUST; PMID 21860419

Transcription factor: FOXM1 (forkhead box M1)
